A lipid-related gene of Arabidopsis thaliana (LIPID MAPS Proteome Database).

Catalytic Activity: All-trans-beta-carotene = 9-cis-beta-carotene. {ECO:0000269 PubMed:22422982}.
Cofactor: Name=Fe cation; Xref=ChEBI:CHEBI:24875; Evidence={ECO:0000250};
Disruption Phenotype: Increased shoot branching. {ECO:0000269 PubMed:22623516}.
Function: Involved in strigolactones biosynthesis by catalyzing the isomerization of the C9-C10 double bond in all-trans-beta- carotene leading to 9-cis-beta-carotene and providing the substrate for CCD7. Strigolactones are hormones that inhibit tillering and shoot branching through the MAX-dependent pathway, contribute to the regulation of shoot architectural response to phosphate-limiting conditions and function as rhizosphere signal that stimulates hyphal branching of arbuscular mycorrhizal fungi and trigger seed germination of root parasitic weeds. {ECO:0000269 PubMed:22422982, ECO:0000269 PubMed:22623516}.
Subcellular Location: Plastid, chloroplast {ECO:0000269 PubMed:22623516}.
Tissue Specificity: Expressed in hypocotyls and shoots. Expressed at low levels in roots. {ECO:0000269 PubMed:22623516}.
KEGG pathways: Carotenoid biosynthesis
GO function: isomerase activity (IEA); metal ion binding (IEA)
GO process: secondary shoot formation (IMP); strigolactone biosynthetic process (IGI)
GO component: chloroplast (IEA); plastid (IDA)
Domains: DUF4033

The entry described above is AT1G03055, inhibition of secondary bud outgrowth protein D27-like protein (Arabidopsis thaliana).